UMP biosynthesis via salvage pathway in Pseudomonas fluorescens (strain ATCC BAA-477 / NRRL B-23932 / Pf-5)

Class: Pyrimidine metabolism

Sub-pathway: UMP from uracil
Step 1 of 1: Uracil phosphoribosyltransferase, gene upp (PFL_5139), UniProt Q4K6B5, EC 2.4.2.9
  UMP + diphosphate = 5-phospho-alpha-D-ribose 1-diphosphate + uracil [RHEA:13017]
  Cofactors: Mg(2+)
  Regulation: Allosterically activated by GTP.
  Evidence for the pathway: by sequence model
